Pathway figure: Activation of the EGFR-PI3K-CaM pathway by PRL-1-overexpressing placenta-derived mesenchymal stem cells ameliorates liver cirrhosis via ER stress-dependent calcium
Paper: Activation of the EGFR-PI3K-CaM pathway by PRL-1-overexpressing placenta-derived mesenchymal stem cells ameliorates liver cirrhosis via ER stress-dependent calcium. Se Ho Kim, et al. Stem Cell Res Ther. 2021;12:551. PMC8543968, F6
Automatic matches of the figure's words to Homo sapiens gene names (unchecked): STIM1, MCU, VDAC1, EGFR, OPRL1, CDK4

Caption: Graphical abstract describing improved hepatic functions and decreased ER stress and calcium influx by PD-MSCPRL−1 transplantation in hepatocytes from a rat BDL model via the EGFR-PI3K-CaM signaling pathway. BDL, bile duct ligation; CaM, calmodulin; EGFR, epidermal growth factor receptor; PRL-1, phosphatase of regenerating liver-1; PI3K, phosphatidylinositol-3-kinase
